AT1G10588, Gibberellin-regulated GASA/GAST/Snakin family protein (Arabidopsis thaliana)
============================================================

Lipid-related gene in the LIPID MAPS Proteome Database (LMP010382). Gene ID 5007675. UniProt Q1G2Y4, Q1G361.

Summary: Encodes a Gibberellin-regulated GASA/GAST/Snakin family protein
Domains: Gibberellin regulated protein